Pathway: S-adenosyl-L-methionine biosynthesis
Organism: Pseudomonas putida (strain ATCC 700007 / DSM 6899 / JCM 31910 / BCRC 17059 / LMG 24140 / F1)

Class: Amino-acid biosynthesis

Sub-pathway: S-adenosyl-L-methionine from L-methionine
Step 1 of 1: S-adenosylmethionine synthase, gene metK (Pput_4840), UniProt A5WA00, EC 2.5.1.6
  L-methionine + ATP + H2O = S-adenosyl-L-methionine + phosphate + diphosphate [RHEA:21080]
  Cofactors: Mg(2+), K(+)
  Location: Cytoplasm
  Function: Catalyzes the formation of S-adenosylmethionine (AdoMet) from methionine and ATP. The overall synthetic reaction is composed of two sequential steps, AdoMet formation and the subsequent tripolyphosphate hydrolysis which occurs prior to release of AdoMet from the enzyme.
  Evidence for the pathway: by sequence model
